Phosphatidylethanolamine biosynthesis in Chloroherpeton thalassium (strain ATCC 35110 / GB-78)

Class: Phospholipid metabolism

Sub-pathway: phosphatidylethanolamine from CDP-diacylglycerol
Step 2 of 2: Phosphatidylserine decarboxylase proenzyme, gene psd (Ctha_0329), UniProt B3QU02, EC 4.1.1.65
  a 1,2-diacyl-sn-glycero-3-phospho-L-serine + H(+) = a 1,2-diacyl-sn-glycero-3-phosphoethanolamine + CO2 [RHEA:20828]
  Cofactors: pyruvate
  Location: Cell membrane; Peripheral membrane protein
  Function: Catalyzes the formation of phosphatidylethanolamine (PtdEtn) from phosphatidylserine (PtdSer).
  Evidence for the pathway: by sequence model
